A KEGG ortholog group

Name of this ortholog: chromosomal passenger complex protein BIR1
KEGG ortholog K29262
Symbol: BIR1
